MNXR179703: [matodextrin has been excluded, C unbalanced]beta-amylase (BMY1) / 1,4-alpha-D-glucan maltohydrolase

Reaction: alpha-maltose (MNXM1106002) = Starch (MNXM725905) + H2O (WATER)
Not balanced or not checked.
Compounds:
- alpha-maltose (MNXM1106002; chebi:18167), C12H22O11, charge 0, SMILES OC[C@H]1O[C@H](O[C@H]2[C@H](O)[C@@H](O)[C@@H](O)O[C@@H]2CO)[C@H](O)[C@@H](O)[C@@H]1O
- Starch (MNXM725905; seedM:cpd11657)
- H2O (WATER; mnx:WATER), H2O, charge 0, SMILES [H]O[H]
EC numbers: 3.2.1.2 (beta-amylase)

The same reaction in each source database:
- ModelSEED rxn31231 ([matodextrin has been excluded, C unbalanced]beta-amylase (BMY1) / 1,4-alpha-D-glucan maltohydrolase; R_R02112N_p): H2O + Starch = alpha-Maltose
